APBA3: innate immunity interactions
Curated in InnateDB. Organism: Homo sapiens.

Complex of 10 interactors (physical association). anti tag coimmunoprecipitation, epithelial cell, embryonic kidney cell line, PMID 21903422
Complex of 12 interactors (physical association). anti tag coimmunoprecipitation, epithelial cell, embryonic kidney cell line, PMID 21903422
Complex of 6 interactors (physical association). anti tag coimmunoprecipitation, epithelial cell, embryonic kidney cell line, PMID 21903422